MNXR200437: (S)-tetrahydroprotoberberine N-methyltransferase

Reaction: S-adenosyl-L-homocysteine + (S)-cis-N-methylcorydalmine = S-adenosyl-L-methionine + (S)-corydalmine
Mass and charge balanced.
Compounds:
- S-adenosyl-L-homocysteine (MNXM1102167; chebi:57856), C14H20N6O5S, charge 0, SMILES NC1=NC=NC2=C1N=CN2[C@@H]1O[C@H](CSCC[C@H]([NH3+])C(=O)[O-])[C@@H](O)[C@H]1O
- (S)-cis-N-methylcorydalmine (MNXM1560084; metacycM:CPD-26503), C21H26NO4, charge 1, SMILES COC1=C(OC)C=C2C(=C1)CC[N@@+]1(C)CC3=C(C=CC(O)=C3OC)C[C@@H]21
- S-adenosyl-L-methionine (MNXM1363767; chebi:59789), C15H23N6O5S, charge 1, SMILES C[S+](CC[C@H]([NH3+])C(=O)[O-])C[C@H]1O[C@@H](N2C=NC3=C2N=CN=C3N)[C@H](O)[C@@H]1O
- (S)-corydalmine (MNXM1560083; metacycM:CPD-26502), C20H23NO4, charge 0, SMILES COC1=C(OC)C=C2C(=C1)CCN1CC3=C(C=CC(O)=C3OC)C[C@@H]21
EC numbers: 2.1.1.122 ((S)-tetrahydroprotoberberine N-methyltransferase)

The same reaction in each source database:
- MetaCyc RXN-23972: S-adenosyl-L-methionine + (S)-corydalmine => S-adenosyl-L-homocysteine + (S)-cis-N-methylcorydalmine
